MNXR183971: reaction in the MetaNetX namespace

Reaction: alpha-D-ribofuranose 5-phosphate + keto-D-fructose 6-phosphate = D-glyceraldehyde 3-phosphate + octulose 8-phosphate
Mass and charge balanced.
Compounds:
- alpha-D-ribofuranose 5-phosphate (MNXM1363910; chebi:18189), C5H11O8P, charge 0, SMILES O=P(O)(O)OC[C@H]1O[C@H](O)[C@H](O)[C@@H]1O
- keto-D-fructose 6-phosphate (MNXM89629; chebi:57579), C6H11O9P, charge -2, SMILES O=C(CO)[C@@H](O)[C@H](O)[C@H](O)COP(=O)([O-])[O-]
- D-glyceraldehyde 3-phosphate (MNXM1372045; chebi:59776), C3H5O6P, charge -2, SMILES O=C[C@H](O)COP(=O)([O-])[O-]
- octulose 8-phosphate (MNXM147461; chebi:134365), C8H17O11P, charge 0, SMILES O=C(CO)[C@@H](O)[C@H](O)[C@H](O)[C@H](O)[C@H](O)COP(=O)(O)O
EC numbers: 2.2.1.-

The same reaction in each source database:
- ModelSEED rxn41311: ribose-5-phosphate + CPD-15709 = Glyceraldehyde3-phosphate + D-glycero-D-altro-octulose 8-phosphate
